Possible Homo sapiens genes, matched automatically to the figure's text: MYLK, CAST, 140821, BAD, MAL, C2

Caption: Prediction and annotation of hsa_circRNA_103657 and hsa_circRNA_000241 ceRNA mechanism. (A) Construction of the circRNA-miRNA-mRNA network: the network of ceRNA includes 2 circRNAs, 10 miRNAs, and 525 mRNAs. (B) Schematic diagram of the gene category of the PI3K-Akt signaling pathway, which is the top enriched term in the KEGG pathway analysis. Image from the Kyoto Encyclopedia of Genes and Genomes (KEGG) resource (http://www.genome.jp/kegg/).
Paper: Expression Profile and Potential Function of Circular RNAs in Peripheral Blood Mononuclear Cells in Male Patients With Primary Gout. Fei Dai, et al. Front Genet. 2021;12:728091. PMC8576385, F3
Pathway figure: Expression Profile and Potential Function of Circular RNAs in Peripheral Blood Mononuclear Cells in Male Patients With Primary Gout
